A drug group

Class
* Transporter substrate

The drug group described above: SLC47A1 substrate
KEGG drug group DG02964

Members
* Procainamide
* D08421  Procainamide (INN)
* D00477  Procainamide hydrochloride (JP19/USP)  <JP/US>
* D11521  Lamivudine, nevirapine and zidovudine
